A KEGG ortholog group

Functional classification
  KEGG Orthology (KO) > Not Included in Pathway or Brite > Unclassified: signaling and cellular processes > Signaling proteins

Name of this ortholog: SH3 domain protein
KEGG ortholog K07184
Symbol: ygiM

Genes in model organisms
  Escherichia coli K-12 MG1655: ygiM
  Pseudomonas aeruginosa PAO1: PA4154

Cross-references
  COG: COG3103
